Relations of Homo sapiens protirelin in Recon X, through Pathway Commons
Pathway Commons derived these pairs by rule from the database's reactions. Any PMIDs belong to those reactions, and may not test the pair.

protirelin is produced from 5-oxoprolinate [PMID 10491199].
protirelin is used to produce 5-oxoprolinate [PMID 10491199].